Organism: Homo sapiens
EC: 2.7.1.48
General function: Involved in ATP binding
Specific function: Phosphorylates uridine and cytidine to uridine monophosphate and cytidine monophosphate. Does not phosphorylate deoxyribonucleosides or purine ribonucleosides. Can use ATP or GTP as a phosphate donor. Can also phosphorylate cytidine and uridine nucleoside analogs such as 6-azauridine, 5-fluorouridine, 4-thiouridine, 5-bromouridine, N(4)-acetylcytidine, N(4)-benzoylcytidine, 5-fluorocytidine, 2-thiocytidine, 5-methylcytidine, and N(4)-anisoylcytidine.
Domains: PRK (PF00485)

## Reactions
reaction R00964 (experimental data)
reaction R00513 (experimental data)
reaction R00516 (experimental data)
reaction R00517 (experimental data)
reaction R00962 (experimental data)
reaction R00967 (experimental data)
reaction R00968 (experimental data)
reaction R00970 (experimental data)
reaction R01548 (experimental data)
reaction R01549 (experimental data)
reaction R01880 (experimental data)
reaction R02091 (experimental data)
reaction R02096 (experimental data)
reaction R02097 (experimental data)
reaction R02327 (experimental data)
reaction R02332 (experimental data)
reaction R02371 (experimental data)
reaction R02372 (experimental data)
reaction R08232 (experimental data)

## Associated metabolites
Guanosine triphosphate; Cytidine monophosphate; Uridine; Cytidine; Inosine triphosphate; Uridine triphosphate; Uridine 5'-monophosphate; Uridine 5'-diphosphate; Adenosine triphosphate; dCTP; Deoxyuridine triphosphate; Guanosine diphosphate; dCDP; dTDP; ADP; Thymidine 5'-triphosphate; dGTP; dADP; Deoxyadenosine triphosphate; IDP; dGDP; dUDP; 5-Fluorouridine; 5-Fluorouridine monophosphate; 4-Thiouridine; 6-Azauridine

## Pathways
CTP biosynthesis via salvage pathway; Drug metabolism - other enzymes (map00983); Pyrimidine metabolism (map00240); UMP biosynthesis via salvage pathway

## Gene Ontology
Biological process: pyrimidine nucleobase metabolic process; pyrimidine nucleoside salvage; UMP biosynthetic process; CTP salvage; UMP salvage
Cellular component: cytosol
Function: binding; catalytic activity; transferase activity; transferase activity, transferring phosphorus-containing groups; kinase activity; nucleoside binding; purine nucleoside binding; adenyl nucleotide binding; adenyl ribonucleotide binding; atp binding; phosphotransferase activity, alcohol group as acceptor
Molecular function: ATP binding; phosphotransferase activity, alcohol group as acceptor; nucleoside kinase activity; uridine kinase activity
Process: metabolic process

## References
PMID 14702039, PMID 15489334, PMID 15164053, PMID 11306702

Protein: Uridine-cytidine kinase 1 (gene UCK1, UniProt Q9HA47, HMDBP00105, locus 9q34.13); also called Cytidine monophosphokinase 1, UCK 1, Uridine monophosphokinase 1